Choline/ethanolamine kinase (Choline kinase alpha, CHKA, UniProt P35790)

Organism: Homo sapiens
EC: 2.7.1.32;2.7.1.82

Reactions catalysed
Ethanolamine + Adenosine triphosphate => O-Phosphoethanolamine + Adenosine diphosphate + Hydrogen Ion
Choline + Adenosine triphosphate => Phosphorylcholine + Adenosine diphosphate

Function
Has a key role in phospholipid biosynthesis and may contribute to tumor cell growth. Catalyzes the first step in phosphatidylcholine biosynthesis. Contributes to phosphatidylethanolamine biosynthesis. Phosphorylates choline and ethanolamine. Has higher activity with choline.